Pathway figure: Rep-MYB-mediated repression of G2/M-specific genes under DNA stress conditions
Paper: Arabidopsis R1R2R3-Myb proteins are essential for inhibiting cell division in response to DNA damage. Poyu Chen, et al. Nat Commun. 2017;8:635. PMC5608833, F10
Text mining of the figure suggests these Homo sapiens genes: ATM, ATR, MYB

Caption: Model for Rep-MYB-mediated repression of G2/M-specific genes under DNA stress conditions. Among the G2/M-specific genes that are controlled by MYB3Rs are mitotic cyclins, such as CYCA and CYCB (CYCA/B). CDK-CYCA/B generates a positive feedback loop with Act-MYBs, which enhance the expression of G2/M-specific genes. Under DNA stress conditions, the ATM/ATR-SOG1 pathway disrupts this feedback loop by up- and down-regulating CDK suppressors (i.e., SMRs) and Act-MYBs, respectively. As a result, Rep-MYBs are liberated from CDK phosphorylation and proteasomal degradation, and function in repressing a particular set of G2/M-specific genes
